Gmeb2, glucocorticoid modulatory element binding protein 2 (Mus musculus)
============================================================

Lipid-related gene in the LIPID MAPS Proteome Database (LMP003789). Gene ID 229004. UniProt P58929.

Synonyms: AI839884
Alternate names: glucocorticoid modulatory element-binding protein 2; GMEB-2
Map Location: 2 H4 2
Function: Trans-acting factor that binds to glucocorticoid modulatory elements (GME) present in the TAT (tyrosine aminotransferase) promoter and increases sensitivity to low concentrations of glucocorticoids. Binds also to the transferrin receptor promoter (By similarity). {ECO:0000250}.
Similarity: Contains 1 SAND domain. {ECO:0000255 PROSITE- ProRule:PRU00185}.
Subcellular Location: Nucleus {ECO:0000255 PROSITE- ProRule:PRU00185}. Cytoplasm {ECO:0000250}. Note=May be also cytoplasmic. {ECO:0000250}.
Subunit: Homodimer, and heterodimer of GMEB1 and GMEB2. Interacts with the glucocorticoid receptor (NR3C1). May interact with CREB- binding protein (CBP) (By similarity). {ECO:0000250}.
GO function: DNA binding (IEA); metal ion binding (IEA); transcription coactivator activity (IEA)
GO process: regulation of transcription, DNA-templated (IEA); transcription, DNA-templated (IEA)
GO component: cytoplasm (IEA); nucleus (IEA)
Domains: Glucocorticoid modulatory element-binding protein 1/2; SAND domain; SAND domain-like